# Mtor (mechanistic target of rapamycin kinase)

Organism: Rattus norvegicus
Source: PhosphoSitePlus regulatory sites

Modified sites with a known effect (1):
- S2448 phosphorylation: RSRTRTDsYSAGQSV | process: translation, altered; cell growth, induced | PMID 11884412; 37873631

Protein type: Autophagy; EC 2.7.11.1; KINASE; Kinase, protein; Motility/polarity/chemotaxis; Protein kinase, Ser/Thr (non-receptor); Protein kinase, atypical
UniProt: P42346
